Pathway: menaquinone biosynthesis
Organism: Parabacteroides distasonis (strain ATCC 8503 / DSM 20701 / CIP 104284 / JCM 5825 / NCTC 11152)

Class: Quinol/quinone metabolism

Member: 2-succinyl-5-enolpyruvyl-6-hydroxy-3-cyclohexene-1-carboxylate synthase, gene menD (BDI_1136), UniProt A6LB35, EC 2.2.1.9
  isochorismate + 2-oxoglutarate + H(+) = 5-enolpyruvoyl-6-hydroxy-2-succinyl-cyclohex-3-ene-1-carboxylate + CO2 [RHEA:25593]
  Cofactors: Mg(2+), Mn(2+), thiamine diphosphate
  Evidence for the pathway: by sequence model
